Androgen receptor antagonism leading to testicular cancer
Adverse outcome pathway 372, AOP-Wiki. Short name: Androgen receptor antagonism and testicular cancer

Events in order:
1. Molecular initiating event: Antagonism, Androgen receptor [molecular level]
2. Key event: Decrease, androgen receptor activation [tissue level]
3. Key event: Altered, Transcription of genes by the androgen receptor [tissue level]
4. Key event: Malformation, cryptorchidism - maldescended testis [organ level]
5. Adverse outcome: Testicular Cancer [organ level]

Evidence for chemical initiation (Antagonism, Androgen receptor):
A large number of drugs and chemicals have been shown to antagonise the AR using various AR reporter gene assays. The AR is specifically targeted in AR-sensitive cancers, for example the use of the anti-androgenic drug flutamide in treating prostate cancer (Alapi & Fischer, 2006). Flutamide has also been used in several rodent in vivo studies showing anti-androgenic effects (feminization of male offspring) evident by e.g. short anogenital distance (AGD) in males (Foster & Harris, 2005; Hass et al, 2007; Kita et al, 2016). QSAR models can predict AR antagonism for a wide range of chemicals, many of which have shown in vitro antagonistic potential (Vinggaard et al, 2008).